The DUF2633 (DUF2633) Family (TC 9.B.209)
=========================================

Transporter Classification Database family. Class 9: Incompletely Characterized Transport Systems; subclass 9.B: Putative transport proteins.

These small proteins of about 60 aas with 1 TMS are found in many proteobacteria. The expression of their encoding genes vary with conditions, but their functions are not known. They may function in conjunction with another transport system.